MetaCyc pathway: suberin monomers biosynthesis

24 reactions in ModelSEED biochemistry, ordered through shared intermediates.

1. rxn00495 | L-phenylalanine ammonia-lyase (trans-cinnamate-forming) | L-Phenylalanine <=> NH3 + (E)-Cinnamate | EC 4.3.1.24, 4.3.1.25, 4.3.1.5; dG'0 -1.0 +/- 0.2 kcal/mol (openTECR)
2. rxn01611 | trans-cinnamate,NADPH:oxygen oxidoreductase (4-hydroxylating) | NADPH + O2 + H+ + (E)-Cinnamate => H2O + NADP + 4-Coumarate | EC 1.14.13.11
3. rxn21324 | RXN-1103.c | NADPH + O2 + H+ + 4-Coumarate => H2O + NADP + Caffeate
4. rxn01427 | Caffeate:CoA ligase (AMP-forming) | ATP + CoA + Caffeate <=> PPi + AMP + Caffeoyl-CoA | EC 6.2.1.12; dG'0 -1.6 +/- 0.4 kcal/mol (eQuilibrator)
5. rxn01426 | S-Adenosyl-L-methionine:caffeoyl-CoA 3-O-methyltransferase | S-Adenosyl-L-methionine + Caffeoyl-CoA <=> S-Adenosyl-homocysteine + H+ + Feruloyl-CoA | EC 2.1.1.104
6. rxn01718 | Feruloyl-CoA:tyramine N-(hydroxycinnamoyl)transferase | Feruloyl-CoA + Tyramine <=> CoA + H+ + N-Feruloyltyramine | EC 2.3.1.110; dG'0 -5.4 +/- 0.6 kcal/mol (eQuilibrator)
7. rxn00943 | Palmitoyl-CoA hydrolase | H2O + Palmitoyl-CoA => CoA + H+ + Palmitate | EC 3.1.2.2, 3.1.2.22; dG'0 -6.7 +/- 1.5 kcal/mol (dGPredictor)
8. rxn46340 | unnamed reaction | O2 + Palmitate + Reduced flavin <=> H2O + Flavin
9. rxn12329 | RXN-9666.c | H2O + cis-octadec-9-enoyl-coa => CoA + H+ + Oleate | EC 3.1.2.-, 3.1.2.2; dG'0 -6.7 +/- 1.5 kcal/mol (dGPredictor)
10. rxn45081 | unnamed reaction | O2 + Oleate + Reduced flavin <=> H2O + H+ + Flavin + 18-Hydroxyoleate
11. rxn23772 | RXN-2121.c | NADP + 18-Hydroxyoleate <=> NADPH + H+ + 18-Oxooleate | EC 1.1.1.-; dG'0 6.9 +/- 0.3 kcal/mol (eQuilibrator)
12. rxn23773 | RXN-2122.c | H2O + NADP + 18-Oxooleate => NADPH + 2 H+ + Octadec-9-ene-1,18-dioic-acid | EC 1.2.1.-; dG'0 -9.0 +/- 0.4 kcal/mol (eQuilibrator)
13. rxn45490 | unnamed reaction | ATP + CoA + Octadec-9-ene-1,18-dioic-acid <=> PPi + AMP + 18-carboxyl oleoyl-CoA | dG'0 -3.2 +/- 1.6 kcal/mol (dGPredictor)
14. rxn22473 | RXN-12155.c | 2 NADPH + O2 + Docosanoate => H2O + 2 NADP + 22-Hydroxydocosanoate | EC 1.14.13.-
15. rxn22476 | RXN-12156.c | NADP + 22-Hydroxydocosanoate <=> NADPH + H+ + 22-Oxo-docosanoate | EC 1.1.1.-; dG'0 6.9 +/- 0.3 kcal/mol (eQuilibrator)
16. rxn22477 | RXN-12157.c | H2O + NADP + 22-Oxo-docosanoate => NADPH + 2 H+ + Docosanedioate | EC 1.2.1.-; dG'0 -9.0 +/- 0.4 kcal/mol (eQuilibrator)
17. rxn42755 | unnamed reaction | ATP + CoA + 16-Hydroxypalmitate <=> PPi + AMP + 16-hydroxy-hexadecanoyl-CoA | dG'0 -3.2 +/- 1.6 kcal/mol (dGPredictor)
18. rxn46984 | behenate omega-hydroxylase | O2 + Behenoyl-CoA + Reduced flavin <=> H2O + H+ + Flavin + 22-hydroxy-docosanoyl-CoA
19. rxn44768 | unnamed reaction | NADP + 22-hydroxy-docosanoyl-CoA <=> NADPH + H+ + 22-oxo-behenoyl-CoA | dG'0 6.9 +/- 0.3 kcal/mol (eQuilibrator)
20. rxn44416 | unnamed reaction | H2O + NADP + 22-oxo-behenoyl-CoA => NADPH + 2 H+ + 22-carboxy-docosanoyl-CoA | dG'0 -10.1 +/- 0.4 kcal/mol (eQuilibrator)
21. rxn01571 | Ferulate:CoA ligase (AMP-forming) | ATP + CoA + Ferulate <=> PPi + AMP + Feruloyl-CoA | EC 6.2.1.12, 6.2.1.34; dG'0 -2.8 +/- 0.4 kcal/mol (eQuilibrator)
22. rxn02414 | S-Adenosyl-L-methionine:3,4-dihydroxy-trans-cinnamate 3-O-methyltransferase | S-Adenosyl-L-methionine + Caffeate <=> S-Adenosyl-homocysteine + H+ + Ferulate | EC 2.1.1.68
23. rxn43159 | unnamed reaction | O2 + 4-Coumarate + Reduced flavin <=> H2O + H+ + Caffeate + Flavin | EC 1.14.14.96
24. rxn47970 | unnamed reaction | O2 + (E)-Cinnamate + Reduced flavin <=> H2O + H+ + 4-Coumarate + Flavin | EC 1.14.14.91

Classes: Cell Structure Biosynthesis; Metabolic Clusters

Contained in: Plant Cell Structures

Contains: phenylpropanoid biosynthesis, initial reactions